MIR3202-1 (Homo sapiens): relations recorded in Comparative Toxicogenomics Database

MIR3202-1 is affected by Aflatoxin B2 alpha [PMID 30157460].